DAAM2
Organism: Homo sapiens
Identifier: Q86T65
Protein name: Disheveled-associated activator of morphogenesis 2

Regulation collected from pathway and interaction resources:
- AR (Androgen receptor) regulates transcription of DAAM2 [HTRIdb; PMID 20610535]
- E2F4 (Transcription factor E2F4) regulates transcription of DAAM2 [HTRIdb; PMID 17531812]

Intercellular roles and location: intracellular